tetratricopeptide repeat protein 38
KEGG ortholog K24942
Symbol: TTC38

[Functional classification]
KEGG Orthology (KO) > Brite Hierarchies > Protein families: signaling and cellular processes > Domain-containing proteins not elsewhere classified
Domain-containing proteins not elsewhere classified > Other domain-containing proteins > Tetratricopeptide repeat-containing proteins

[Genes in model organisms]
Homo sapiens (human): TTC38
Mus musculus (house mouse): Ttc38
Caenorhabditis elegans (nematode): Y54G11A.7
Rattus norvegicus (rat): Ttc38
Danio rerio (zebrafish): ttc38

[References]
Wang H et al. New genes associated with rheumatoid arthritis identified by gene expression profiling. Int J Immunogenet 44:107-113 (2017) PMID:28371410
